A proposed mechanism by which T2DM increases the risk for AD
Brain glucose transporters, O-GlcNAcylation and phosphorylation of tau in diabetes and Alzheimer disease. Ying Liu, et al. J Neurochem. ;111(1):242-249. PMC2760012, F5

A proposed mechanism by which T2DM increases the risk for AD. In T2DM brain, decreased level of GLUT3 leads to a decrease in glucose uptake/metabolism. Decreased intraneuronal glucose metabolism results in decreased level of UDP-GlcNAc, which is a metabolic product of glucose via the hexosamine biosynthetic pathway (HBP). Because protein O-GlcNAcylation is mainly regulated by intracellular level of UDP-GlcNAc, a decrease of the latter then causes decreased tau O-GlcNAcylation. Because the latter regulates tau phosphorylation negatively, decreased O-GlcNAcylation thus facilitates hyperphosphorylation of tau, which, in turn, forms toxic tau oligomers and causes neurofibrillary degeneration and cognitive impairments. All these resultant consequences play active roles in the pathogenesis of AD. Abnormal hyperphosphorylation of tau also leads to the formation of neurofibrillary tangles (NFTs), a hallmark brain pathology of AD. In this figure, G on tau protein represents the O-GlcNAc group, and P represents the phosphate group. Abbreviations used in this figure: ADP, adenosine diphosphate; ATP, adenosine triphosphate; F-6-P, fructose-6-phosphate; Glc, glucose; GlcNAc, β-N-acetylglucosamine; Gln, glutamine; Glu, glutamate; GLUT, glucose transporter; OGA, O-GlcNAcase; OGT, O-GlcNAc transferase; TCA, tricarboxylic acid cycle; UDP, uridine diphosphate.
